Pathway: coenzyme A biosynthesis
Organism: Rhodopirellula baltica (strain DSM 10527 / NCIMB 13988 / SH1)

Class: Cofactor biosynthesis

Sub-pathway: CoA from (R)-pantothenate
Step 1 of 5: Type III pantothenate kinase, gene coaX (RB2632), UniProt Q7UVH5, EC 2.7.1.33
  (R)-pantothenate + ATP = (R)-4'-phosphopantothenate + ADP + H(+) [RHEA:16373]
  Cofactors: NH4(+), K(+)
  Location: Cytoplasm
  Evidence for the pathway: by sequence model
Step 4 of 5: Phosphopantetheine adenylyltransferase, gene coaD (RB10654), UniProt Q7UKG6, EC 2.7.7.3
  (R)-4'-phosphopantetheine + ATP + H(+) = 3'-dephospho-CoA + diphosphate [RHEA:19801]
  Cofactors: Mg(2+)
  Location: Cytoplasm
  Evidence for the pathway: by sequence model
Step 5 of 5: Dephospho-CoA kinase, gene coaE (RB6607), UniProt Q7UQ02, EC 2.7.1.24
  3'-dephospho-CoA + ATP = ADP + CoA + H(+) [RHEA:18245]
  Location: Cytoplasm
  Evidence for the pathway: by sequence model
